Tafa4 (MGI:MGI:2444563)
Organism: Mus musculus
Type: Gene Ontology causal activity model

Annotated activities:
- Tafa4 acts causally upstream of or within regulation of sensory perception of pain [PMID 24139797]
- Tafa4 acts causally upstream of or within regulation of membrane potential [PMID 24139797]
Other statements:
- Tafa4 (located in extracellular region) [PMID 29453251]